# ILF3 (interleukin enhancer binding factor 3)

Organism: Homo sapiens
Source: PhosphoSitePlus regulatory sites

Modified sites with a known effect (5):
- T188 phosphorylation: EKVLAGEtLSVNDPP | domain DZF | function: intracellular localization | note: cytoplasmic retention, which increases its association with and assembly of large RNA granules | PMID 24920670
- T315 phosphorylation: RQQREDItQSAQHAL | domain DZF | function: intracellular localization | note: cytoplasmic retention, which increases its association with and assembly of large RNA granules | PMID 24920670
- S382 phosphorylation: EEDGEEKsPSKKKKK | function: intracellular localization | process: cell cycle regulation; carcinogenesis, induced; cell growth, induced; RNA stability, induced | PMID 32123579
- S482 phosphorylation: DSSKGEDsAEETEAK | function: protein stabilization | process: cell cycle regulation | PMID 21401756
- S647 phosphorylation: RGRGRGGsIRGRGRG | function: intracellular localization | process: translation, altered; transcription, altered | note: regulates IL-2 production in T cells; required for NFAT90 export;  stabilizes IL-2 mRNA | PMID 18097023; 20870937

Protein type: DNA-binding; Nucleolus; RNA-binding; Transcription factor
UniProt: Q12906
